COX14 (Homo sapiens): relations recorded in Comparative Toxicogenomics Database
Gene-to-gene relations here were derived automatically, often by joining two papers through a shared chemical. They need not mean that one gene acts on the other.

COX14 has its state changed by AQP7 [PMID 11972053, 32406909]; AQP9 [PMID 11972053, 19341753, 32406909]; AS3MT [PMID 28537708, 32406909]; CTSL [PMID 23968587, 32406909]; GSTO1 [PMID 16930657, 32406909]; PNP [PMID 12928150, 19248796, 32406909]; SLCO1B1 [PMID 16479312, 32406909].
COX14 is affected by 5-fluorouracil [PMID 34151400]; arsenite(3-) [PMID 32406909]; benzo[a]pyrene [PMID 20106945, 21632981, 27195522, 27901495, 32234424]; cisplatin [PMID 27392435]; copper(II) sulfate [PMID 19549813]; cyclosporin A [PMID 20106945]; diazinon [PMID 22964155]; dicrotophos [PMID 28302478]; disodium selenite [PMID 18175754]; doxorubicin [PMID 29803840]; paracetamol [PMID 29067470]; valproic acid [PMID 19101580, 23179753, 25979313].
COX14 is in a complex with G3BP1.